Pathway figure: The trans-sulphuration pathway coupled with glutathione synthesis
Paper: Chronic aspartame intake causes changes in the trans-sulphuration pathway, glutathione depletion and liver damage in mice. Isabela Finamor, et al. Redox Biol. 2017 Apr;11:701-707. PMC5300302, Fig. 7
Candidate Homo sapiens genes, from OCR of the figure and alias matching: MAT1A, MAT2A, CBS, CTH

Caption: The trans-sulphuration pathway coupled with glutathione synthesis. Abbreviations: MAT1A, methionine adenosyltransferase 1A; MAT2A, methionine adenosyltransferase 2A; SAM, S-adenosylmethionine; SAH, S-adenosylhomocysteine; SAHH, S-adenosylhomocysteine hydrolase; CBS, cystathionine β-synthase; CTH, cystathionine γ-lyase; GS, glutathione synthetase.
